Relations of Homo sapiens DDX25 in Comparative Toxicogenomics Database, through Pathway Commons
This database curates links between chemicals and genes. Its gene-to-gene pairs are inferred by rule, often only because both genes are linked to the same chemical, so the cited papers may not show a direct effect.

DDX25 has its expression controlled by NOG [PMID 27188386]; PPARA [PMID 19710929].
DDX25 is affected by 5-aza-2'-deoxycytidine [PMID 23300844]; CGP 52608 [PMID 28238834]; all-trans-retinoic acid [PMID 21934132, 23724009]; aristolochic acid A [PMID 33212167]; benzo[a]pyrene [PMID 22316170, 27901495]; bis(2-ethylhexyl) phthalate [PMID 31163220]; carbamazepine [PMID 25979313]; cisplatin [PMID 23300844]; dorsomorphin [PMID 27188386]; lead(0) [PMID 19921347]; methylmercury chloride [PMID 28001369]; phenylmercury acetate [PMID 26272509, 27188386]; pirinixic acid [PMID 19710929]; testosterone [PMID 33359661]; trichostatin A [PMID 24935251]; valproic acid [PMID 23179753, 24383497, 24935251, 25979313, 26272509, 27188386 and 1 more].
DDX25 is in a complex with RORA.